Sialidase-4 (gene NEU4, UniProt Q8WWR8, HMDBP00322); also called N-acetyl-alpha-neuraminidase 4

Organism: Homo sapiens
Type: enzyme
EC: 3.2.1.18
Location: Isoform 2:Lysosome lumen
General function: Involved in exo-alpha-sialidase activity
Specific function: May function in lysosomal catabolism of sialylated glycoconjugates. Has sialidase activity towards synthetic substrates, such as 2'-(4-methylumbelliferyl)-alpha-D-N-acetylneuraminic acid (4-MU-NANA or 4MU-NeuAc). Has a broad substrate specificity being active on glycoproteins, oligosaccharides and sialylated glycolipids.

Reactions:
Galactosylceramide + N-Acetylneuraminic acid = GM4 + Water (experimental data; R04018)

Associated metabolites:
N-Acetylneuraminic acid; Water; Ganglioside GM3 (d18:1/12:0); Ganglioside GM3 (d18:1/9Z-18:1); Ganglioside GM3 (d18:1/16:0); Ganglioside GM3 (d18:1/18:0); Ganglioside GM3 (d18:1/20:0); Ganglioside GM3 (d18:1/22:0); Ganglioside GM3 (d18:1/24:1(15Z)); Ganglioside GM3 (d18:1/26:1(17Z))); Ganglioside GM3 (d18:1/26:0); Ganglioside GM3 (d18:1/24:0); Ganglioside GM3 (d18:1/25:0); Ganglioside GM1 (18:1/12:0); Ganglioside GM1 (18:1/9Z-18:1); Ganglioside GM1 (18:1/16:0); Ganglioside GM1 (18:1/18:0); Ganglioside GM1 (18:1/20:0); Ganglioside GM1 (18:1/22:0); Ganglioside GM1 (d18:1/24:1(15Z)); Ganglioside GM1 (d18:1/26:1(17Z))); Ganglioside GM1 (d18:1/26:0); Ganglioside GM1 (d18:1/24:0); Ganglioside GM1 (d18:1/25:0); LacCer(d18:1/12:0); LacCer(d18:1/24:1(15Z)); LacCer(d18:1/26:1(17Z)); LacCer(d18:1/26:0); LacCer(d18:1/25:0); Ganglioside GA2 (d18:1/12:0); Ganglioside GA2 (d18:1/9Z-18:1); Ganglioside GA2 (d18:1/16:0); Ganglioside GA2 (d18:1/18:0); Ganglioside GA2 (d18:1/20:0); Ganglioside GA2 (d18:1/22:0); Ganglioside GA2 (d18:1/24:1(15Z)); Ganglioside GA2 (d18:1/26:1(17Z)); Ganglioside GA2 (d18:1/26:0); Ganglioside GA2 (d18:1/24:0); Ganglioside GA2 (d18:1/25:0); Ganglioside GM2 (d18:1/12:0); Ganglioside GM2 (d18:1/9Z-18:1); Ganglioside GM2 (d18:1/16:0); Ganglioside GM2 (d18:1/18:0); Ganglioside GM2 (d18:1/22:0); Ganglioside GM2 (d18:1/24:1(15Z)); Ganglioside GM2 (d18:1/26:1(17Z)); Ganglioside GM2 (d18:1/26:0); Ganglioside GM2 (d18:1/24:0); Ganglioside GM2 (d18:1/25:0); LacCer(d18:1/16:0); Galactosylceramide (d18:1/16:0); Galactosylceramide (d18:1/18:0); Galactosylceramide (d18:1/20:0); Galactosylceramide (d18:1/22:0); Galactosylceramide (d18:1/24:1(15Z)); Galactosylceramide (d18:1/26:1(17Z)); Galactosylceramide (d18:1/18:1(9Z)); Ganglioside GM2; Ganglioside GM3

Pathways:
Other glycan degradation (map00511); sphingolipid metabolism

Gene Ontology:
Biological process: phospholipid metabolic process; glycosphingolipid metabolic process; small molecule metabolic process
Cellular component: organelle inner membrane; mitochondrion; lysosomal lumen
Molecular function: exo-alpha-(2->3)-sialidase activity; exo-alpha-(2->6)-sialidase activity; exo-alpha-(2->8)-sialidase activity; exo-alpha-sialidase activity

References:
PMID 15815621, PMID 15489334, PMID 14962670, PMID 15498874, PMID 15213228, PMID 15885103